Leucine efflux protein (leuE, b1798, UniProt P76249)

Organism: Escherichia coli K-12 MG1655
General function: leucine transport
Specific function: Exporter of leucine. Can also transport its natural analog L-alpha-amino-n-butyric acid and some other structurally unrelated amino acids.

Gene Ontology:
Function: cation transmembrane transport; integral component of membrane; L-alpha-amino acid transmembrane transport; L-amino acid transport; L-leucine transmembrane transporter activity; leucine transport; plasma membrane